Text mining of the figure suggests these Homo sapiens genes: ERBB2, DMPK

Caption: T-DM1 exerts anti-tumour activity via at least three distinct mechanisms. As for trastuzumab, engagement of HER2 receptors by T-DM1 inhibits downstream signalling pathways (via RAS–mitogen-activated protein kinase [MAPK] and phosphatidylinositol 3-kinase [PI3K]–AKT–mammalian target of rapamycin [mTOR]) and ectodomain shedding while also eliciting immune effector cell function (e.g. antibody-dependent cellular cytotoxicity) mediated via Fc receptors. T-DM1–HER2 complexes are also internalised via receptor-mediated endocytosis, after which endocytic vesicles mature through the endosomal pathway for ultimate delivery to lysosomes. Trastuzumab is proteolytically degraded in lysosomes, liberating lysine-MCC-DM1 for active transport into the cytoplasm, where it inhibits tubulin polymerisation resulting in failure of the mitotic spindle and ultimate mitotic catastrophe.
Paper: Mechanisms of resistance to trastuzumab emtansine (T-DM1) in HER2-positive breast cancer. Francis W. Hunter, et al. Br J Cancer. 2020 Mar 3;122(5):603-612. PMC7054312, F2
Pathway figure: Resistance to trastuzumab emtansine (T-DM1) in HER2-positive breast cancer
